PTN (pleiotrophin)
Signalling relations curated in SPIKE. Organism: Homo sapiens.

Interacts with: DNAJB11 (IP) [PMID 16169070, 16713569]; SAT1 (IP) [PMID 16169070, 16713569]; SDC1 (IP) [PMID 16713569]; TAF1D (Y2H) [PMID 16169070]; UBQLN4 (IP) [PMID 16169070, 16713569]; SGTA (IP) [PMID 16169070, 16713569]; CRELD1 (IP) [PMID 16169070, 16713569]; EIF3F (IP) [PMID 16169070, 16713569]; NCAN (IP) [PMID 16713569]; MYCBP (IP) [PMID 16169070, 16713569]; SSR1 (IP) [PMID 16169070, 16713569]; DUSP12 (IP) [PMID 16169070, 16713569]; AMY1C (Y2H) [PMID 16169070]; SNCAIP (IP) [PMID 16169070, 16713569]; SDC3 (IP) [PMID 16713569]; TAC3 (IP) [PMID 16169070, 16713569]; WASHC3 (Y2H) [PMID 16169070]; TP53BP2 (IP) [PMID 16169070, 16713569]; SUPT7L (Y2H) [PMID 16169070, 17145710]; GADD45G (IP) [PMID 15383276, 16713569]; COX6C (IP) [PMID 16713569]; ALK (IP) [PMID 16713569]; TOMM20 (IP) [PMID 16169070, 16713569]; SLC25A36 (Y2H) [PMID 16169070, 17145710]; ATP5F1C (IP) [PMID 16169070, 16713569]
Interacts with: BMI1 (IP) [PMID 16169070, 16713569]; ACTB (IP) [PMID 16713569]; FTL (IP) [PMID 16169070, 16713569]; ATRX (IP) [PMID 16169070, 16713569]; RBM23 (IP) [PMID 16169070, 16713569]; HSPBAP1 (IP) [PMID 16169070, 16713569]; NAP1L5 (IP) [PMID 16169070, 16713569]; ITSN2 (IP) [PMID 16169070, 16713569]; CSTA (IP) [PMID 16169070, 16713569]; P4HB (IP) [PMID 16169070, 16713569]; KIF1B (Y2H) [PMID 16169070]; PDIA2 (Y2H) [PMID 16169070]; CHD3 (IP) [PMID 15383276, 16713569]; MAD2L1BP (IP) [PMID 16169070, 16713569]; PSMD2 (IP) [PMID 16713569]; PSMB10 (IP) [PMID 16169070, 16713569]; MKKS (IP) [PMID 16169070, 16713569]; BLOC1S1 (IP) [PMID 16169070, 16713569]; RPLP1 (IP) [PMID 16169070, 16713569]; LAMA4 (IP) [PMID 16169070, 16713569]; APOBEC3G (IP) [PMID 16169070, 16713569]; RIT1 (IP) [PMID 16169070, 16713569]; BTBD2 (IP) [PMID 16169070, 16713569]; PSMD11 (IP) [PMID 16169070, 16713569]; PTN (Y2H) [PMID 15383276]
Interacts with: PTN (Y2H) [PMID 15383276]; GIPC2 (Y2H) [PMID 16169070]; CAPZB (IP) [PMID 16713569]; CDK5RAP2 (IP) [PMID 16169070, 16713569]; CDH10 (IP) [PMID 16169070, 16713569]; CRCT1 (IP) [PMID 16169070, 16713569]; GSTP1 (IP) [PMID 16169070, 16713569]; RAD54L (Y2H) [PMID 16169070]; PIAS4 (IP) [PMID 15383276, 16713569]; STC2 (IP) [PMID 16169070, 16713569]; ARIH2 (IP) [PMID 16169070, 16713569]; RRP1 (Y2H) [PMID 16169070]; PTPRB (IP) [PMID 16713569]; PTPRZ1 (IP) [PMID 16713569]; PTPRS (IP) [PMID 16169070, 16713569]; FASTKD4 (IP) [PMID 16169070, 16713569]; GPRASP2 (IP) [PMID 15383276, 16713569]; SGSM2 (IP) [PMID 16169070, 16713569]; HSP90B3P (Y2H) [PMID 16169070]; TXNDC9 (IP) [PMID 16169070, 16713569]; GPD1 (IP) [PMID 16169070, 16713569]; CACNB4 (IP) [PMID 16169070, 16713569]; GTF2F1 (IP) [PMID 16169070, 16713569]; CGA (IP) [PMID 16169070, 16713569]; BARD1 (IP) [PMID 15383276, 16713569]
Interacts with: FEZ1 (IP) [PMID 16713569]; GLYAT (IP) [PMID 16169070, 16713569]; HGH1 (Y2H) [PMID 17145710]; UTP3 (Y2H) [PMID 16169070]; PLXNB2 (IP) [PMID 16169070, 16713569]; BCCIP (IP) [PMID 16169070, 16713569]; ARL15 (IP) [PMID 16169070, 16713569]; MLLT3 (IP) [PMID 16169070, 16713569]; LUC7L2 (IP) [PMID 16169070, 16713569]; SPIN1 (IP) [PMID 16169070, 16713569]; PPP2CA (IP) [PMID 16169070, 16713569]; KPNB1 (IP) [PMID 15383276, 16713569]; PMF1 (IP) [PMID 16169070, 16713569]; RACK1 (IP) [PMID 16169070, 16713569]; EVA1A (Y2H) [PMID 16169070, 17145710]; GSDME (IP) [PMID 16169070, 16713569]; WFDC2 (IP) [PMID 16169070, 16713569]